Activation of Angiogenic cytokines leads to increased，Vascular endothelial dysfunction
Key event relationship 2996, AOP-Wiki
Upstream event: Activation of Angiogenic cytokines
Downstream event: increased，Vascular endothelial dysfunction

Part of:
- Demethylation of PPAR promotor leading to vascular disrupting effects (AOP 510)